lipopolysaccharide, Escherichia coli O111 B4 (part 7 of 12)
Mus musculus, Comparative Toxicogenomics Database, MeSH C440499

- Aspirin inhibits the reaction [lipopolysaccharide, Escherichia coli O111 B4 results in increased expression of PTGS2 protein] (PMID 21513785)
- biochanin A inhibits the reaction [lipopolysaccharide, Escherichia coli O111 B4 results in increased expression of PTGS2 protein] (PMID 38764152)
- Caffeine inhibits the reaction [lipopolysaccharide, Escherichia coli O111 B4 results in increased expression of PTGS2 mRNA] (PMID 26852703)
- Caffeine inhibits the reaction [lipopolysaccharide, Escherichia coli O111 B4 results in increased expression of PTGS2 protein] (PMID 26852703)
- Celecoxib inhibits the reaction [lipopolysaccharide, Escherichia coli O111 B4 results in increased expression of PTGS2 mRNA] (PMID 21513785)
- Celecoxib inhibits the reaction [lipopolysaccharide, Escherichia coli O111 B4 results in increased expression of PTGS2 protein] (PMID 21513785)
- Chloramphenicol inhibits the reaction [lipopolysaccharide, Escherichia coli O111 B4 results in decreased expression of PTGS2 mRNA] (PMID 21767162)
- cirsilineol inhibits the reaction [lipopolysaccharide, Escherichia coli O111 B4 results in increased expression of PTGS2 mRNA] (PMID 33949057)
- cirsilineol inhibits the reaction [lipopolysaccharide, Escherichia coli O111 B4 results in increased expression of PTGS2 protein] (PMID 33949057)
- Curcumin inhibits the reaction [lipopolysaccharide, Escherichia coli O111 B4 results in increased expression of PTGS2 mRNA] (PMID 25387343)
- Dexamethasone inhibits the reaction [lipopolysaccharide, Escherichia coli O111 B4 results in increased expression of PTGS2 protein] (PMID 25080890)
- Drugs, Chinese Herbal inhibits the reaction [lipopolysaccharide, Escherichia coli O111 B4 results in increased expression of PTGS2 mRNA] (PMID 23178662)
- feruloyltyramine analog inhibits the reaction [lipopolysaccharide, Escherichia coli O111 B4 results in increased expression of PTGS2 mRNA] (PMID 25843058)
- Genistein analog inhibits the reaction [lipopolysaccharide, Escherichia coli O111 B4 results in increased expression of PTGS2 protein] (PMID 25447760)
- [Glucose co-treated with lipopolysaccharide, Escherichia coli O111 B4] results in increased expression of PTGS2 protein (PMID 29753610)
- Glycyrrhizic Acid inhibits the reaction [lipopolysaccharide, Escherichia coli O111 B4 results in increased expression of PTGS2 mRNA] (PMID 21644799)
- Glycyrrhizic Acid inhibits the reaction [lipopolysaccharide, Escherichia coli O111 B4 results in increased expression of PTGS2 protein] (PMID 21644799)
- Indomethacin inhibits the reaction [lipopolysaccharide, Escherichia coli O111 B4 results in increased expression of PTGS2 mRNA] (PMID 21513785)
- Indomethacin inhibits the reaction [lipopolysaccharide, Escherichia coli O111 B4 results in increased expression of PTGS2 protein] (PMID 21513785)
- isoliquiritigenin inhibits the reaction [lipopolysaccharide, Escherichia coli O111 B4 results in increased expression of PTGS2 mRNA] (PMID 18295200)
- isoliquiritigenin inhibits the reaction [lipopolysaccharide, Escherichia coli O111 B4 results in increased expression of PTGS2 protein] (PMID 18295200)
- kaempferol inhibits the reaction [lipopolysaccharide, Escherichia coli O111 B4 results in increased expression of PTGS2 mRNA] (PMID 19352036)
- labdanolic acid methyl ester inhibits the reaction [lipopolysaccharide, Escherichia coli O111 B4 results in increased expression of PTGS2 mRNA] (PMID 22036724)
- labdanolic acid methyl ester inhibits the reaction [lipopolysaccharide, Escherichia coli O111 B4 results in increased expression of PTGS2 protein] (PMID 22036724)
- mangiferin analog inhibits the reaction [lipopolysaccharide, Escherichia coli O111 B4 results in increased expression of PTGS2 protein] (PMID 27474068)
- mitragynine inhibits the reaction [lipopolysaccharide, Escherichia coli O111 B4 results in increased expression of PTGS2 mRNA] (PMID 21513785)
- mitragynine inhibits the reaction [lipopolysaccharide, Escherichia coli O111 B4 results in increased expression of PTGS2 protein] (PMID 21513785)
- N-(3-chlorophenyl)-2-(4-((2,4-dioxothiazolidin-5-ylidene)methyl)phenoxy)acetamide inhibits the reaction [lipopolysaccharide, Escherichia coli O111 B4 results in increased expression of PTGS2 protein] (PMID 21381754)
- phenethyl isothiocyanate inhibits the reaction [lipopolysaccharide, Escherichia coli O111 B4 results in increased expression of PTGS2 mRNA] (PMID 25387343)
- phenethyl isothiocyanate inhibits the reaction [lipopolysaccharide, Escherichia coli O111 B4 results in increased expression of PTGS2 protein] (PMID 25387343)
- pipoxolan inhibits the reaction [lipopolysaccharide, Escherichia coli O111 B4 results in increased expression of PTGS2 mRNA] (PMID 32677756)
- pipoxolan inhibits the reaction [lipopolysaccharide, Escherichia coli O111 B4 results in increased expression of PTGS2 protein] (PMID 32677756)
- Plant Extracts inhibits the reaction [lipopolysaccharide, Escherichia coli O111 B4 results in increased expression of PTGS2 mRNA] (PMID 21537903, 31029725)
- Plant Extracts inhibits the reaction [lipopolysaccharide, Escherichia coli O111 B4 results in increased expression of PTGS2 protein] (PMID 21537903, 28984087, 31029725)
- Plant Preparations inhibits the reaction [lipopolysaccharide, Escherichia coli O111 B4 results in increased expression of PTGS2 mRNA] (PMID 24675710)
- Plant Preparations inhibits the reaction [lipopolysaccharide, Escherichia coli O111 B4 results in increased expression of PTGS2 protein] (PMID 24675710)
- prunetin inhibits the reaction [lipopolysaccharide, Escherichia coli O111 B4 results in increased expression of PTGS2 mRNA] (PMID 23597450)
- prunetin inhibits the reaction [lipopolysaccharide, Escherichia coli O111 B4 results in increased expression of PTGS2 protein] (PMID 23597450)
- PTGS2 results in increased susceptibility to lipopolysaccharide, Escherichia coli O111 B4 (PMID 25164664)
- Quercetin inhibits the reaction [lipopolysaccharide, Escherichia coli O111 B4 results in increased expression of PTGS2 mRNA] (PMID 19352036)
- Quercetin inhibits the reaction [lipopolysaccharide, Escherichia coli O111 B4 results in increased expression of PTGS2 protein] (PMID 28984087)
- Rutin inhibits the reaction [lipopolysaccharide, Escherichia coli O111 B4 results in increased expression of PTGS2 protein] (PMID 25080890)
- SB 203580 inhibits the reaction [lipopolysaccharide, Escherichia coli O111 B4 results in increased expression of PTGS2 mRNA] (PMID 23690655)
- Selenium inhibits the reaction [lipopolysaccharide, Escherichia coli O111 B4 results in increased expression of PTGS2 protein] (PMID 17439952)
- tetrahydrocannabivarin 9 inhibits the reaction [lipopolysaccharide, Escherichia coli O111 B4 results in increased expression of PTGS2 protein] (PMID 27498155)
- wogonin inhibits the reaction [lipopolysaccharide, Escherichia coli O111 B4 results in increased expression of PTGS2 protein] (PMID 26892447)
- zerumbone inhibits the reaction [lipopolysaccharide, Escherichia coli O111 B4 results in increased expression of PTGS2 protein] (PMID 28442377)
- [lipopolysaccharide, Escherichia coli O111 B4 co-treated with Adenosine Triphosphate] promotes the reaction [PYCARD protein binds to PYCARD protein] (PMID 36577999)
- [lipopolysaccharide, Escherichia coli O111 B4 co-treated with Adenosine Triphosphate] results in increased expression of PYCARD protein (PMID 32721574)
- lonidamine inhibits the reaction [[lipopolysaccharide, Escherichia coli O111 B4 co-treated with Adenosine Triphosphate] promotes the reaction [PYCARD protein binds to PYCARD protein]] (PMID 36577999)
- N-(1,2,3,5,6,7-hexahydro-S-indacen-4-ylcarbamoyl)-4-(2-hydroxy-2-propanyl)-2-furansulfonamide inhibits the reaction [[lipopolysaccharide, Escherichia coli O111 B4 co-treated with Adenosine Triphosphate] results in increased expression of PYCARD protein] (PMID 32721574)
- [RAPGEF3 protein affects the reaction lipopolysaccharide, Escherichia coli O111 B4] affects the reaction [lipopolysaccharide, Escherichia coli O111 B4 affects the expression of VWF protein] (PMID 34678311)
- RAPGEF3 protein affects the reaction [lipopolysaccharide, Escherichia coli O111 B4 results in increased secretion of VWF protein] (PMID 34678311)
- RAPGEF3 protein affects the susceptibility to lipopolysaccharide, Escherichia coli O111 B4 (PMID 34678311)
- 2-(7-(3,4-dimethoxyphenyl)imidazo(1,2-c)pyrimidin-5-ylamino)nicotinamide inhibits the reaction [lipopolysaccharide, Escherichia coli O111 B4 results in increased phosphorylation of RELA protein] (PMID 35681471)
- [3,4-di-O-caffeoylquinic acid co-treated with 3,5-dicaffeoylquinic acid co-treated with 4,5-dicaffeoyl quinic acid] inhibits the reaction [lipopolysaccharide, Escherichia coli O111 B4 affects the localization of RELA protein] (PMID 30654100)
- [3,4-di-O-caffeoylquinic acid co-treated with 3,5-dicaffeoylquinic acid co-treated with 4,5-dicaffeoyl quinic acid] inhibits the reaction [lipopolysaccharide, Escherichia coli O111 B4 results in increased degradation of and results in increased phosphorylation of RELA protein] (PMID 30654100)
- 5,6,7-trimethoxyflavone inhibits the reaction [lipopolysaccharide, Escherichia coli O111 B4 affects the localization of RELA protein] (PMID 24161485)
- alkannin inhibits the reaction [lipopolysaccharide, Escherichia coli O111 B4 results in increased phosphorylation of RELA protein] (PMID 30924981)
- [Aluminum co-treated with Copper] inhibits the reaction [lipopolysaccharide, Escherichia coli O111 B4 affects the localization of RELA protein] (PMID 23690655)
- bicyclol inhibits the reaction [lipopolysaccharide, Escherichia coli O111 B4 results in increased expression of and results in increased localization of RELA protein] (PMID 38735591)
- bicyclol inhibits the reaction [lipopolysaccharide, Escherichia coli O111 B4 results in increased phosphorylation of RELA protein] (PMID 38735591)
- Caffeine inhibits the reaction [lipopolysaccharide, Escherichia coli O111 B4 affects the localization of RELA protein] (PMID 26852703)
- cirsilineol inhibits the reaction [lipopolysaccharide, Escherichia coli O111 B4 results in increased expression of RELA protein] (PMID 33949057)
- Curcumin inhibits the reaction [[Ovalbumin co-treated with lipopolysaccharide, Escherichia coli O111 B4] results in increased expression of RELA protein] (PMID 34998855)
- Dexamethasone inhibits the reaction [lipopolysaccharide, Escherichia coli O111 B4 results in increased phosphorylation of RELA protein] (PMID 30924981)
- diallyl disulfide inhibits the reaction [lipopolysaccharide, Escherichia coli O111 B4 results in increased phosphorylation of RELA protein] (PMID 34896185)
- ethyl 6-(N-(2-chloro-4-fluorophenyl)sulfamoyl)cyclohex-1-ene-1-carboxylate inhibits the reaction [lipopolysaccharide, Escherichia coli O111 B4 affects the localization of RELA protein] (PMID 34516974)
- fasudil inhibits the reaction [lipopolysaccharide, Escherichia coli O111 B4 results in increased phosphorylation of RELA protein] (PMID 30924981)
- [Galactose co-treated with lipopolysaccharide, Escherichia coli O111 B4] affects the localization of and results in increased expression of RELA protein (PMID 23535186)
- harpagide inhibits the reaction [lipopolysaccharide, Escherichia coli O111 B4 affects the localization of RELA protein] (PMID 34516974)
- isoliquiritigenin inhibits the reaction [lipopolysaccharide, Escherichia coli O111 B4 affects the localization of RELA protein] (PMID 18295200)
- (+)-JQ1 compound inhibits the reaction [lipopolysaccharide, Escherichia coli O111 B4 results in increased phosphorylation of RELA protein] (PMID 24799421)
- labdanolic acid methyl ester inhibits the reaction [lipopolysaccharide, Escherichia coli O111 B4 affects the localization of RELA protein] (PMID 22036724)
- lipopolysaccharide, Escherichia coli O111 B4 affects the localization of and results in increased phosphorylation of RELA protein (PMID 31812773)
- [lipopolysaccharide, Escherichia coli O111 B4 co-treated with Okadaic Acid] results in increased expression of RELA protein (PMID 33069748)
- lipopolysaccharide, Escherichia coli O111 B4 results in increased activity of and affects the localization of RELA protein (PMID 19265175)
- lipopolysaccharide, Escherichia coli O111 B4 results in increased expression of and affects the localization of RELA protein (PMID 36924863)
- lipopolysaccharide, Escherichia coli O111 B4 results in increased expression of and results in increased localization of RELA protein (PMID 38735591)
- mangiferin analog inhibits the reaction [lipopolysaccharide, Escherichia coli O111 B4 affects the localization of RELA protein] (PMID 27474068)
- nuciferine inhibits the reaction [lipopolysaccharide, Escherichia coli O111 B4 results in increased phosphorylation of RELA protein] (PMID 36577154)
- [Ovalbumin co-treated with lipopolysaccharide, Escherichia coli O111 B4] results in increased expression of RELA protein (PMID 34998855)
- pipoxolan inhibits the reaction [lipopolysaccharide, Escherichia coli O111 B4 affects the localization of RELA protein] (PMID 32677756)
- Plant Preparations inhibits the reaction [lipopolysaccharide, Escherichia coli O111 B4 affects the localization of RELA protein] (PMID 24675710)
- Quercetin inhibits the reaction [lipopolysaccharide, Escherichia coli O111 B4 affects the localization of RELA protein] (PMID 23353651)
- Quercetin inhibits the reaction [lipopolysaccharide, Escherichia coli O111 B4 results in increased activity of and affects the localization of RELA protein] (PMID 19265175)
- Resveratrol analog inhibits the reaction [lipopolysaccharide, Escherichia coli O111 B4 affects the localization of RELA protein] (PMID 30993381)
- scoparone inhibits the reaction [[Galactose co-treated with lipopolysaccharide, Escherichia coli O111 B4] affects the localization of and results in increased expression of RELA protein] (PMID 23535186)
- TOLLIP protein affects the reaction [Quercetin inhibits the reaction [lipopolysaccharide, Escherichia coli O111 B4 affects the localization of RELA protein]] (PMID 23353651)
- [Verteporfin co-treated with lipopolysaccharide, Escherichia coli O111 B4] results in decreased expression of RELA protein (PMID 31812773)
- Verteporfin inhibits the reaction [lipopolysaccharide, Escherichia coli O111 B4 affects the localization of and results in increased phosphorylation of RELA protein] (PMID 31812773)
- wogonin inhibits the reaction [lipopolysaccharide, Escherichia coli O111 B4 results in increased phosphorylation of RELA protein] (PMID 26213241)
- yufengningxin inhibits the reaction [lipopolysaccharide, Escherichia coli O111 B4 results in increased expression of and affects the localization of RELA protein] (PMID 36924863)
- alkannin inhibits the reaction [lipopolysaccharide, Escherichia coli O111 B4 results in increased expression of RHO mRNA] (PMID 30924981)
- alkannin inhibits the reaction [lipopolysaccharide, Escherichia coli O111 B4 results in increased expression of RHO protein] (PMID 30924981)
- Dexamethasone inhibits the reaction [lipopolysaccharide, Escherichia coli O111 B4 results in increased expression of RHO mRNA] (PMID 30924981)
- Dexamethasone inhibits the reaction [lipopolysaccharide, Escherichia coli O111 B4 results in increased expression of RHO protein] (PMID 30924981)
- fasudil inhibits the reaction [lipopolysaccharide, Escherichia coli O111 B4 results in increased expression of RHO mRNA] (PMID 30924981)
- fasudil inhibits the reaction [lipopolysaccharide, Escherichia coli O111 B4 results in increased expression of RHO protein] (PMID 30924981)
- alkannin inhibits the reaction [lipopolysaccharide, Escherichia coli O111 B4 results in increased expression of ROCK1 mRNA] (PMID 30924981)
- alkannin inhibits the reaction [lipopolysaccharide, Escherichia coli O111 B4 results in increased expression of ROCK1 protein] (PMID 30924981)
- Dexamethasone inhibits the reaction [lipopolysaccharide, Escherichia coli O111 B4 results in increased expression of ROCK1 mRNA] (PMID 30924981)
- Dexamethasone inhibits the reaction [lipopolysaccharide, Escherichia coli O111 B4 results in increased expression of ROCK1 protein] (PMID 30924981)
- fasudil inhibits the reaction [lipopolysaccharide, Escherichia coli O111 B4 results in increased expression of ROCK1 mRNA] (PMID 30924981)
- fasudil inhibits the reaction [lipopolysaccharide, Escherichia coli O111 B4 results in increased expression of ROCK1 protein] (PMID 30924981)
- alkannin inhibits the reaction [lipopolysaccharide, Escherichia coli O111 B4 results in increased expression of ROCK2 mRNA] (PMID 30924981)
- alkannin inhibits the reaction [lipopolysaccharide, Escherichia coli O111 B4 results in increased expression of ROCK2 protein] (PMID 30924981)
- Dexamethasone inhibits the reaction [lipopolysaccharide, Escherichia coli O111 B4 results in increased expression of ROCK2 mRNA] (PMID 30924981)
- Dexamethasone inhibits the reaction [lipopolysaccharide, Escherichia coli O111 B4 results in increased expression of ROCK2 protein] (PMID 30924981)
- fasudil inhibits the reaction [lipopolysaccharide, Escherichia coli O111 B4 results in increased expression of ROCK2 mRNA] (PMID 30924981)
- fasudil inhibits the reaction [lipopolysaccharide, Escherichia coli O111 B4 results in increased expression of ROCK2 protein] (PMID 30924981)
- kaempferol inhibits the reaction [lipopolysaccharide, Escherichia coli O111 B4 results in decreased expression of S1PR1 protein] (PMID 38823539)
- Tosylphenylalanyl Chloromethyl Ketone inhibits the reaction [lipopolysaccharide, Escherichia coli O111 B4 results in decreased expression of SCARB1 mRNA] (PMID 12010990)
- Tetrodotoxin affects the reaction [lipopolysaccharide, Escherichia coli O111 B4 results in decreased expression of SCN8A protein] (PMID 24070585)
- [lipopolysaccharide, Escherichia coli O111 B4 co-treated with SFTPA1 protein] results in increased expression of TNF protein (PMID 21865055)
- [Chlorpyrifos co-treated with lipopolysaccharide, Escherichia coli O111 B4] results in decreased expression of SFTPB mRNA (PMID 33900070)
- [Chlorpyrifos co-treated with lipopolysaccharide, Escherichia coli O111 B4] results in decreased expression of SFTPC mRNA (PMID 33900070)
- dimethylglycine inhibits the reaction [lipopolysaccharide, Escherichia coli O111 B4 results in increased expression of SIRT1 mRNA] (PMID 27171376)
- Resveratrol inhibits the reaction [lipopolysaccharide, Escherichia coli O111 B4 results in decreased expression of SIRT1 protein] (PMID 27052214)
- [cariporide co-treated with Tetrodotoxin] inhibits the reaction [lipopolysaccharide, Escherichia coli O111 B4 results in increased expression of SLC9A1 protein] (PMID 24070585)
- cariporide inhibits the reaction [lipopolysaccharide, Escherichia coli O111 B4 results in increased expression of SLC9A1 mRNA] (PMID 24070585)
- cariporide inhibits the reaction [lipopolysaccharide, Escherichia coli O111 B4 results in increased expression of SLC9A1 protein] (PMID 24070585)
- Tetrodotoxin inhibits the reaction [lipopolysaccharide, Escherichia coli O111 B4 results in increased expression of SLC9A1 protein] (PMID 24070585)
- Resveratrol inhibits the reaction [lipopolysaccharide, Escherichia coli O111 B4 results in increased phosphorylation of SMAD2 protein] (PMID 25234611)
- Resveratrol inhibits the reaction [lipopolysaccharide, Escherichia coli O111 B4 results in increased phosphorylation of SMAD3 protein] (PMID 25234611)
- Resveratrol inhibits the reaction [lipopolysaccharide, Escherichia coli O111 B4 results in increased expression of SMAD4 protein] (PMID 25234611)
- 2-(7-(3,4-dimethoxyphenyl)imidazo(1,2-c)pyrimidin-5-ylamino)nicotinamide inhibits the reaction [lipopolysaccharide, Escherichia coli O111 B4 results in decreased expression of SNAP25 protein] (PMID 35681471)
- pipoxolan promotes the reaction [lipopolysaccharide, Escherichia coli O111 B4 results in increased expression of SOD1 protein] (PMID 32677756)
- 2-(4-morpholinyl)-8-phenyl-4H-1-benzopyran-4-one inhibits the reaction [lipopolysaccharide, Escherichia coli O111 B4 results in decreased expression of SOD2 protein] (PMID 38729284)
- Dexamethasone inhibits the reaction [lipopolysaccharide, Escherichia coli O111 B4 results in decreased expression of SOD2 protein] (PMID 38729284)
- dimethylglycine inhibits the reaction [lipopolysaccharide, Escherichia coli O111 B4 results in decreased activity of SOD2 protein] (PMID 27171376)
- [forsythiaside co-treated with 2-(4-morpholinyl)-8-phenyl-4H-1-benzopyran-4-one] inhibits the reaction [lipopolysaccharide, Escherichia coli O111 B4 results in decreased expression of SOD2 protein] (PMID 38729284)
- forsythiaside inhibits the reaction [lipopolysaccharide, Escherichia coli O111 B4 results in decreased expression of SOD2 mRNA] (PMID 38729284)
- forsythiaside inhibits the reaction [lipopolysaccharide, Escherichia coli O111 B4 results in decreased expression of SOD2 protein] (PMID 38729284)
- MitoTEMPO inhibits the reaction [lipopolysaccharide, Escherichia coli O111 B4 results in decreased expression of SOD2 protein] (PMID 21767162)
- [pipoxolan co-treated with lipopolysaccharide, Escherichia coli O111 B4] results in increased expression of SOD2 protein (PMID 32677756)
- Uric Acid inhibits the reaction [lipopolysaccharide, Escherichia coli O111 B4 results in decreased expression of SOD2 protein] (PMID 21767162)
- Dextromethorphan inhibits the reaction [[lipopolysaccharide, Escherichia coli O111 B4 co-treated with Galactosamine] results in increased activity of SORD protein] (PMID 30822415)
- [lipopolysaccharide, Escherichia coli O111 B4 co-treated with Galactosamine] results in increased activity of SORD protein (PMID 30822415)
- kaempferol inhibits the reaction [lipopolysaccharide, Escherichia coli O111 B4 results in decreased expression of SPHK1 protein] (PMID 38823539)
- lipopolysaccharide, Escherichia coli O111 B4 promotes the reaction [Ethanol results in increased expression of SPP1 protein] (PMID 18703563)
- 2-(4-morpholinyl)-8-phenyl-4H-1-benzopyran-4-one inhibits the reaction [lipopolysaccharide, Escherichia coli O111 B4 results in increased expression of SQSTM1 protein] (PMID 38729284)
- Dexamethasone inhibits the reaction [lipopolysaccharide, Escherichia coli O111 B4 results in increased expression of SQSTM1 mRNA] (PMID 38729284)
- Dexamethasone inhibits the reaction [lipopolysaccharide, Escherichia coli O111 B4 results in increased expression of SQSTM1 protein] (PMID 38729284)
- [forsythiaside co-treated with 2-(4-morpholinyl)-8-phenyl-4H-1-benzopyran-4-one] inhibits the reaction [lipopolysaccharide, Escherichia coli O111 B4 results in increased expression of SQSTM1 protein] (PMID 38729284)
- forsythiaside inhibits the reaction [lipopolysaccharide, Escherichia coli O111 B4 results in increased expression of SQSTM1 mRNA] (PMID 38729284)
- forsythiaside inhibits the reaction [lipopolysaccharide, Escherichia coli O111 B4 results in increased expression of SQSTM1 protein] (PMID 38729284)
- 5,6,7-trimethoxyflavone inhibits the reaction [lipopolysaccharide, Escherichia coli O111 B4 affects the localization of STAT1 protein] (PMID 24161485)
- 5,6,7-trimethoxyflavone inhibits the reaction [lipopolysaccharide, Escherichia coli O111 B4 results in increased phosphorylation of STAT1 protein] (PMID 24161485)
- arctigenin inhibits the reaction [lipopolysaccharide, Escherichia coli O111 B4 results in increased phosphorylation of and affects the localization of STAT1 protein] (PMID 21426947)
- coniferaldehyde inhibits the reaction [lipopolysaccharide, Escherichia coli O111 B4 affects the localization of STAT1 protein modified form] (PMID 27378624)
- coniferaldehyde inhibits the reaction [lipopolysaccharide, Escherichia coli O111 B4 results in increased phosphorylation of STAT1 protein] (PMID 27378624)
- [lipopolysaccharide, Escherichia coli O111 B4 co-treated with Okadaic Acid co-treated with Fingolimod Hydrochloride] results in increased expression of STAT1 protein modified form (PMID 33069748)
- [lipopolysaccharide, Escherichia coli O111 B4 co-treated with Okadaic Acid] results in increased expression of STAT1 protein modified form (PMID 33069748)
- lipopolysaccharide, Escherichia coli O111 B4 results in increased expression of and results in increased phosphorylation of STAT1 protein (PMID 31812773)
- lipopolysaccharide, Escherichia coli O111 B4 results in increased phosphorylation of and affects the localization of STAT1 protein (PMID 21426947)
- pipoxolan inhibits the reaction [lipopolysaccharide, Escherichia coli O111 B4 results in increased phosphorylation of STAT1 protein] (PMID 32677756)
- Verteporfin inhibits the reaction [lipopolysaccharide, Escherichia coli O111 B4 results in increased expression of and results in increased phosphorylation of STAT1 protein] (PMID 31812773)
- 5,6,7-trimethoxyflavone inhibits the reaction [lipopolysaccharide, Escherichia coli O111 B4 affects the localization of STAT3 protein] (PMID 24161485)
- 5,6,7-trimethoxyflavone inhibits the reaction [lipopolysaccharide, Escherichia coli O111 B4 results in increased phosphorylation of STAT3 protein] (PMID 24161485)
- arctigenin inhibits the reaction [lipopolysaccharide, Escherichia coli O111 B4 results in increased phosphorylation of and affects the localization of STAT3 protein] (PMID 21426947)
- lipopolysaccharide, Escherichia coli O111 B4 results in increased expression of and results in increased phosphorylation of STAT3 protein (PMID 31812773)
- lipopolysaccharide, Escherichia coli O111 B4 results in increased phosphorylation of and affects the localization of STAT3 protein (PMID 21426947)
- pipoxolan inhibits the reaction [lipopolysaccharide, Escherichia coli O111 B4 results in increased phosphorylation of STAT3 protein] (PMID 32677756)
- Verteporfin inhibits the reaction [lipopolysaccharide, Escherichia coli O111 B4 results in increased expression of and results in increased phosphorylation of STAT3 protein] (PMID 31812773)
- 2-(7-(3,4-dimethoxyphenyl)imidazo(1,2-c)pyrimidin-5-ylamino)nicotinamide inhibits the reaction [lipopolysaccharide, Escherichia coli O111 B4 results in increased expression of SYK protein] (PMID 35681471)
- 2-(7-(3,4-dimethoxyphenyl)imidazo(1,2-c)pyrimidin-5-ylamino)nicotinamide inhibits the reaction [lipopolysaccharide, Escherichia coli O111 B4 results in decreased expression of SYP protein] (PMID 35681471)
- Anisomycin inhibits the reaction [TES protein inhibits the reaction [lipopolysaccharide, Escherichia coli O111 B4 results in decreased expression of TJP1 protein]] (PMID 39237074)
- TES protein inhibits the reaction [lipopolysaccharide, Escherichia coli O111 B4 results in decreased expression of TJP1 protein] (PMID 39237074)
- Resveratrol inhibits the reaction [lipopolysaccharide, Escherichia coli O111 B4 results in increased expression of TGFB1 protein] (PMID 25234611)
- [Galactose co-treated with lipopolysaccharide, Escherichia coli O111 B4] results in increased expression of TICAM1 protein (PMID 23535186)
- scoparone inhibits the reaction [[Galactose co-treated with lipopolysaccharide, Escherichia coli O111 B4] results in increased expression of TICAM1 protein] (PMID 23535186)
- Chloroquine inhibits the reaction [lipopolysaccharide, Escherichia coli O111 B4 results in increased expression of TICAM2 mRNA] (PMID 22341560)
- monodansylcadaverine inhibits the reaction [lipopolysaccharide, Escherichia coli O111 B4 results in increased expression of TICAM2 mRNA] (PMID 22341560)
- N'-(3,4-dihydroxybenzylidene)-3-hydroxy-2-naphthahydrazide inhibits the reaction [lipopolysaccharide, Escherichia coli O111 B4 results in increased expression of TICAM2 mRNA] (PMID 22341560)
- TICAM2 protein affects the reaction [lipopolysaccharide, Escherichia coli O111 B4 results in increased secretion of TIMP1 protein] (PMID 22341560)
- Chloroquine inhibits the reaction [lipopolysaccharide, Escherichia coli O111 B4 results in increased secretion of TIMP1 protein] (PMID 22341560)
- monodansylcadaverine inhibits the reaction [lipopolysaccharide, Escherichia coli O111 B4 results in increased secretion of TIMP1 protein] (PMID 22341560)
- N'-(3,4-dihydroxybenzylidene)-3-hydroxy-2-naphthahydrazide inhibits the reaction [lipopolysaccharide, Escherichia coli O111 B4 results in increased secretion of TIMP1 protein] (PMID 22341560)
- Chloroquine inhibits the reaction [lipopolysaccharide, Escherichia coli O111 B4 results in increased secretion of TIMP2 protein] (PMID 22341560)
- monodansylcadaverine inhibits the reaction [lipopolysaccharide, Escherichia coli O111 B4 results in increased secretion of TIMP4 protein] (PMID 22341560)
- N'-(3,4-dihydroxybenzylidene)-3-hydroxy-2-naphthahydrazide inhibits the reaction [lipopolysaccharide, Escherichia coli O111 B4 results in increased secretion of TIMP4 protein] (PMID 22341560)
- TIRAP gene mutant form inhibits the reaction [[Chlorpromazine co-treated with lipopolysaccharide, Escherichia coli O111 B4] results in increased expression of TNF protein] (PMID 23238562)
- TIRAP protein results in increased susceptibility to [Chlorpromazine co-treated with lipopolysaccharide, Escherichia coli O111 B4] (PMID 23238562)
